MNXR156191: Ethanolamine-phosphate cytidylyltransferase

Reaction: Ethanolamine phosphate + CTP = CDP-ethanolamine + diphosphate
Not balanced or not checked.
Compounds:
- Ethanolamine phosphate (MNXM1092962; biggM:ethap)
- CTP (MNXM1103718; chebi:37563), C9H12N3O14P3, charge -4, SMILES NC1=NC(=O)N([C@@H]2O[C@H](COP(=O)([O-])OP(=O)([O-])OP(=O)([O-])[O-])[C@@H](O)[C@H]2O)C=C1
- CDP-ethanolamine (MNXM1103456; chebi:57876), C11H19N4O11P2, charge -1, SMILES NC1=NC(=O)N([C@@H]2O[C@H](COP(=O)([O-])OP(=O)([O-])OCC[NH3+])[C@@H](O)[C@H]2O)C=C1
- diphosphate (MNXM11; chebi:33019), HO7P2, charge -3, SMILES [H]OP(=O)([O-])OP(=O)([O-])[O-]

The same reaction in each source database:
- BiGG ETAPCT (Ethanolamine-phosphate cytidylyltransferase): Diphosphate + CDPethanolamine C11H19N4O11P2 = CTP C9H12N3O14P3 + H+ + Ethanolamine phosphate C2H7NO4P
- BiGG ETAPCTm (Ethanolamine-phosphate cytidylyltransferase): Diphosphate + CDPethanolamine C11H19N4O11P2 = CTP C9H12N3O14P3 + H+ + Ethanolamine phosphate C2H7NO4P
